# Ubiquinone Biosynthesis (SMP0000065, PW000039)

Organism: Homo sapiens
Category: Metabolite Pathway / Metabolic

## Description
Ubiquinone is also known as coenzyme Q10. It is a 1,4-benzoquinone, where Q refers to the quinone chemical group, and 10 refers to the isoprenyl chemical subunits. Ubiquinone is a carrier of hydrogen atoms (protons plus electrons) and functions as an ubiquitous coenzyme in redox reactions, where it is first reduced to the enzyme-bound intermediate radical semiquinone and in a second reduction to ubiquinol (Dihydroquinone; CoQH2). Ubiquinone is not tightly bound or covalently linked to any known protein complex but is very mobile. In eukaryotes ubiquinones were found in the inner mito-chondrial membrane and in other membranes such as the endoplasmic reticulum, Golgi vesicles, lysosomes and peroxisomes. The benzoquinone portion of Coenzyme Q10 is synthesized from tyrosine, whereas the isoprene sidechain is synthesized from acetyl-CoA through the mevalonate pathway. The mevalonate pathway is also used for the first steps of cholesterol biosynthesis. The enzyme para-hydroxybenzoate polyprenyltransferase catalyzes the condensation of p-hydroxybenzoate with polyprenyl diphosphate to generate ubiquinone.

## Reactions
1. 4-Hydroxybenzoic acid + All-trans-hexaprenyl diphosphate => Pyrophosphate + 3-Hexaprenyl-4-hydroxybenzoic acid; catalysed by 4-hydroxybenzoate polyprenyltransferase, mitochondrial (COQ2); EC 2.5.1.39; in Mitochondrion
2. 3-Hexaprenyl-4-hydroxybenzoic acid => 3-Hexaprenyl-4,5-Dihydroxybenzoic acid; spontaneous; in Mitochondrion
3. S-Adenosylmethionine + 3-Hexaprenyl-4,5-Dihydroxybenzoic acid => 3-Hexaprenyl-4-hydroxy-5-methoxybenzoic acid + S-Adenosylhomocysteine; catalysed by Hexaprenyldihydroxybenzoate methyltransferase, mitochondrial (COQ3); in Mitochondrion
4. 3-Hexaprenyl-4-hydroxy-5-methoxybenzoic acid => 2-Hexaprenyl-6-methoxyphenol; spontaneous; in Mitochondrion
5. 2-Hexaprenyl-6-methoxyphenol + Oxygen => Water + 2-Hexaprenyl-6-methoxy-1,4-benzoquinone; catalysed by Ubiquinone biosynthesis monooxygenase COQ6 (COQ6); EC 1.14.13.-; in Mitochondrion
6. S-Adenosylmethionine + 2-Hexaprenyl-6-methoxy-1,4-benzoquinone => 2-Hexaprenyl-3-methyl-6-methoxy-1,4 benzoquinone + S-Adenosylhomocysteine; catalysed by 2-methoxy-6-polyprenyl-1,4-benzoquinol methylase, mitochondrial (COQ5); EC 2.1.1.201; in Mitochondrion
7. NADPH + 2-Hexaprenyl-3-methyl-6-methoxy-1,4 benzoquinone + Hydrogen Ion + Oxygen => 2-Hexaprenyl-3-methyl-5-hydroxy-6-methoxy-1,4-benzoquinone + Water + NADP; catalysed by Ubiquinone biosynthesis protein COQ7 homolog (COQ7); in Mitochondrion
8. 2-Hexaprenyl-3-methyl-5-hydroxy-6-methoxy-1,4-benzoquinone + S-Adenosylmethionine => Ubiquinone-6 + S-Adenosylhomocysteine; catalysed by Hexaprenyldihydroxybenzoate methyltransferase, mitochondrial (COQ3); in Mitochondrion

## Proteins
Ubiquinone biosynthesis monooxygenase COQ6 (COQ6, Q9Y2Z9); 2-methoxy-6-polyprenyl-1,4-benzoquinol methylase, mitochondrial (COQ5, Q5HYK3); Ubiquinone biosynthesis protein COQ7 homolog (COQ7, Q99807); 4-hydroxybenzoate polyprenyltransferase, mitochondrial (COQ2, Q96H96); Hexaprenyldihydroxybenzoate methyltransferase, mitochondrial (COQ3, Q9NZJ6)

## Metabolites
2-Hexaprenyl-3-methyl-5-hydroxy-6-methoxy-1,4-benzoquinone; 2-Hexaprenyl-3-methyl-6-methoxy-1,4 benzoquinone; 2-Hexaprenyl-6-methoxy-1,4-benzoquinone; 2-Hexaprenyl-6-methoxyphenol; 3-Hexaprenyl-4,5-Dihydroxybenzoic acid; 3-Hexaprenyl-4-hydroxy-5-methoxybenzoic acid; 3-Hexaprenyl-4-hydroxybenzoic acid; 4-Hydroxybenzoic acid; All-trans-hexaprenyl diphosphate; Hydrogen Ion; NADP; NADPH; Oxygen; Pyrophosphate; S-Adenosylhomocysteine; S-Adenosylmethionine; Ubiquinone-6; Water

## References
PMID 25744659, PMID 15153069, PMID 17374725, PMID 27493029, PMID 11230166, PMID 14702039